methacrylaldehyde (part 16 of 27)
Homo sapiens, Comparative Toxicogenomics Database, MeSH C039175

- [Acrolein co-treated with methacrylaldehyde co-treated with alpha-pinene co-treated with Ozone] results in decreased expression of NPRL3 mRNA (PMID 32699268)
- [Air Pollutants results in increased abundance of [Acrolein co-treated with methacrylaldehyde co-treated with alpha-pinene co-treated with Ozone]] which results in decreased expression of NPRL3 mRNA (PMID 32699268)
- [Acrolein co-treated with methacrylaldehyde co-treated with alpha-pinene co-treated with Ozone] results in increased oxidation of NR3C1 mRNA (PMID 32699268)
- [Acrolein co-treated with methacrylaldehyde co-treated with Ozone] results in increased oxidation of NR3C1 mRNA (PMID 32845096)
- [Air Pollutants results in increased abundance of [Acrolein co-treated with methacrylaldehyde co-treated with alpha-pinene co-treated with Ozone]] which results in increased oxidation of NR3C1 mRNA (PMID 32699268)
- [Acrolein co-treated with methacrylaldehyde co-treated with alpha-pinene co-treated with Ozone] results in increased oxidation of NRDC mRNA (PMID 32699268)
- [Acrolein co-treated with methacrylaldehyde co-treated with Ozone] results in increased oxidation of NRDC mRNA (PMID 32845096)
- [Air Pollutants results in increased abundance of [Acrolein co-treated with methacrylaldehyde co-treated with alpha-pinene co-treated with Ozone]] which results in increased oxidation of NRDC mRNA (PMID 32699268)
- [Acrolein co-treated with methacrylaldehyde co-treated with alpha-pinene co-treated with Ozone] results in increased expression of NRSN2 mRNA (PMID 32699268)
- [Air Pollutants results in increased abundance of [Acrolein co-treated with methacrylaldehyde co-treated with alpha-pinene co-treated with Ozone]] which results in increased expression of NRSN2 mRNA (PMID 32699268)
- [Acrolein co-treated with methacrylaldehyde co-treated with alpha-pinene co-treated with Ozone] results in decreased expression of NSD1 mRNA (PMID 32699268)
- [Air Pollutants results in increased abundance of [Acrolein co-treated with methacrylaldehyde co-treated with alpha-pinene co-treated with Ozone]] which results in decreased expression of NSD1 mRNA (PMID 32699268)
- [Acrolein co-treated with methacrylaldehyde co-treated with alpha-pinene co-treated with Ozone] results in decreased expression of and results in increased oxidation of NSD2 mRNA (PMID 32699268)
- [Air Pollutants results in increased abundance of [Acrolein co-treated with methacrylaldehyde co-treated with alpha-pinene co-treated with Ozone]] which results in decreased expression of and results in increased oxidation of NSD2 mRNA (PMID 32699268)
- [Acrolein co-treated with methacrylaldehyde co-treated with Ozone] results in decreased expression of NSRP1 mRNA (PMID 32845096)
- [Acrolein co-treated with methacrylaldehyde co-treated with alpha-pinene co-treated with Ozone] results in increased expression of NT5C2 mRNA (PMID 32699268)
- [Acrolein co-treated with methacrylaldehyde co-treated with Ozone] results in increased expression of NT5C2 mRNA (PMID 32845096)
- [Air Pollutants results in increased abundance of [Acrolein co-treated with methacrylaldehyde co-treated with alpha-pinene co-treated with Ozone]] which results in increased expression of NT5C2 mRNA (PMID 32699268)
- [Acrolein co-treated with methacrylaldehyde co-treated with alpha-pinene co-treated with Ozone] results in decreased expression of NT5C3A mRNA (PMID 32699268)
- [Air Pollutants results in increased abundance of [Acrolein co-treated with methacrylaldehyde co-treated with alpha-pinene co-treated with Ozone]] which results in decreased expression of NT5C3A mRNA (PMID 32699268)
- [Acrolein co-treated with methacrylaldehyde co-treated with alpha-pinene co-treated with Ozone] results in increased expression of NT5C3B mRNA (PMID 32699268)
- [Air Pollutants results in increased abundance of [Acrolein co-treated with methacrylaldehyde co-treated with alpha-pinene co-treated with Ozone]] which results in increased expression of NT5C3B mRNA (PMID 32699268)
- [Acrolein co-treated with methacrylaldehyde co-treated with alpha-pinene co-treated with Ozone] results in decreased expression of NT5DC3 mRNA (PMID 32699268)
- [Air Pollutants results in increased abundance of [Acrolein co-treated with methacrylaldehyde co-treated with alpha-pinene co-treated with Ozone]] which results in decreased expression of NT5DC3 mRNA (PMID 32699268)
- [Acrolein co-treated with methacrylaldehyde co-treated with alpha-pinene co-treated with Ozone] results in increased oxidation of NTHL1 mRNA (PMID 32699268)
- [Air Pollutants results in increased abundance of [Acrolein co-treated with methacrylaldehyde co-treated with alpha-pinene co-treated with Ozone]] which results in increased oxidation of NTHL1 mRNA (PMID 32699268)
- [Acrolein co-treated with methacrylaldehyde co-treated with alpha-pinene co-treated with Ozone] results in decreased expression of NUB1 mRNA (PMID 32699268)
- [Air Pollutants results in increased abundance of [Acrolein co-treated with methacrylaldehyde co-treated with alpha-pinene co-treated with Ozone]] which results in decreased expression of NUB1 mRNA (PMID 32699268)
- [Acrolein co-treated with methacrylaldehyde co-treated with alpha-pinene co-treated with Ozone] results in increased oxidation of NUBP2 mRNA (PMID 32699268)
- [Acrolein co-treated with methacrylaldehyde co-treated with Ozone] results in increased oxidation of NUBP2 mRNA (PMID 32845096)
- [Air Pollutants results in increased abundance of [Acrolein co-treated with methacrylaldehyde co-treated with alpha-pinene co-treated with Ozone]] which results in increased oxidation of NUBP2 mRNA (PMID 32699268)
- [Acrolein co-treated with methacrylaldehyde co-treated with alpha-pinene co-treated with Ozone] results in increased oxidation of NUBPL mRNA (PMID 32699268)
- [Air Pollutants results in increased abundance of [Acrolein co-treated with methacrylaldehyde co-treated with alpha-pinene co-treated with Ozone]] which results in increased oxidation of NUBPL mRNA (PMID 32699268)
- [Acrolein co-treated with methacrylaldehyde co-treated with alpha-pinene co-treated with Ozone] results in increased oxidation of NUCB1 mRNA (PMID 32699268)
- [Acrolein co-treated with methacrylaldehyde co-treated with Ozone] results in increased expression of NUCB1 mRNA (PMID 32845096)
- [Air Pollutants results in increased abundance of [Acrolein co-treated with methacrylaldehyde co-treated with alpha-pinene co-treated with Ozone]] which results in increased oxidation of NUCB1 mRNA (PMID 32699268)
- [Acrolein co-treated with methacrylaldehyde co-treated with alpha-pinene co-treated with Ozone] results in increased oxidation of NUCB2 mRNA (PMID 32699268)
- [Air Pollutants results in increased abundance of [Acrolein co-treated with methacrylaldehyde co-treated with alpha-pinene co-treated with Ozone]] which results in increased oxidation of NUCB2 mRNA (PMID 32699268)
- [Acrolein co-treated with methacrylaldehyde co-treated with alpha-pinene co-treated with Ozone] results in increased oxidation of NUDT16L1 mRNA (PMID 32699268)
- [Air Pollutants results in increased abundance of [Acrolein co-treated with methacrylaldehyde co-treated with alpha-pinene co-treated with Ozone]] which results in increased oxidation of NUDT16L1 mRNA (PMID 32699268)
- [Acrolein co-treated with methacrylaldehyde co-treated with alpha-pinene co-treated with Ozone] results in decreased expression of and results in increased oxidation of NUMB mRNA (PMID 32699268)
- [Acrolein co-treated with methacrylaldehyde co-treated with Ozone] results in decreased expression of NUMB mRNA (PMID 32845096)
- [Air Pollutants results in increased abundance of [Acrolein co-treated with methacrylaldehyde co-treated with alpha-pinene co-treated with Ozone]] which results in decreased expression of and results in increased oxidation of NUMB mRNA (PMID 32699268)
- [Acrolein co-treated with methacrylaldehyde co-treated with alpha-pinene co-treated with Ozone] results in increased oxidation of NUP160 mRNA (PMID 32699268)
- [Acrolein co-treated with methacrylaldehyde co-treated with Ozone] results in increased oxidation of NUP160 mRNA (PMID 32845096)
- [Air Pollutants results in increased abundance of [Acrolein co-treated with methacrylaldehyde co-treated with alpha-pinene co-treated with Ozone]] which results in increased oxidation of NUP160 mRNA (PMID 32699268)
- [Acrolein co-treated with methacrylaldehyde co-treated with alpha-pinene co-treated with Ozone] results in increased expression of NUP214 mRNA (PMID 32699268)
- [Air Pollutants results in increased abundance of [Acrolein co-treated with methacrylaldehyde co-treated with alpha-pinene co-treated with Ozone]] which results in increased expression of NUP214 mRNA (PMID 32699268)
- [Acrolein co-treated with methacrylaldehyde co-treated with alpha-pinene co-treated with Ozone] results in increased oxidation of NUP50 mRNA (PMID 32699268)
- [Air Pollutants results in increased abundance of [Acrolein co-treated with methacrylaldehyde co-treated with alpha-pinene co-treated with Ozone]] which results in increased oxidation of NUP50 mRNA (PMID 32699268)
- [Acrolein co-treated with methacrylaldehyde co-treated with alpha-pinene co-treated with Ozone] results in increased expression of and results in increased oxidation of NUP85 mRNA (PMID 32699268)
- [Air Pollutants results in increased abundance of [Acrolein co-treated with methacrylaldehyde co-treated with alpha-pinene co-treated with Ozone]] which results in increased expression of and results in increased oxidation of NUP85 mRNA (PMID 32699268)
- [Acrolein co-treated with methacrylaldehyde co-treated with alpha-pinene co-treated with Ozone] results in increased oxidation of NUP93 mRNA (PMID 32699268)
- [Acrolein co-treated with methacrylaldehyde co-treated with Ozone] results in increased oxidation of NUP93 mRNA (PMID 32845096)
- [Air Pollutants results in increased abundance of [Acrolein co-treated with methacrylaldehyde co-treated with alpha-pinene co-treated with Ozone]] which results in increased oxidation of NUP93 mRNA (PMID 32699268)
- [Acrolein co-treated with methacrylaldehyde co-treated with Ozone] results in increased oxidation of NUP98 mRNA (PMID 32845096)
- [Acrolein co-treated with methacrylaldehyde co-treated with alpha-pinene co-treated with Ozone] results in increased expression of and results in increased oxidation of NUSAP1 mRNA (PMID 32699268)
- [Acrolein co-treated with methacrylaldehyde co-treated with Ozone] results in increased oxidation of NUSAP1 mRNA (PMID 32845096)
- [Air Pollutants results in increased abundance of [Acrolein co-treated with methacrylaldehyde co-treated with alpha-pinene co-treated with Ozone]] which results in increased expression of and results in increased oxidation of NUSAP1 mRNA (PMID 32699268)
- [Acrolein co-treated with methacrylaldehyde co-treated with alpha-pinene co-treated with Ozone] results in decreased expression of NXF1 mRNA (PMID 32699268)
- [Air Pollutants results in increased abundance of [Acrolein co-treated with methacrylaldehyde co-treated with alpha-pinene co-treated with Ozone]] which results in decreased expression of NXF1 mRNA (PMID 32699268)
- [Acrolein co-treated with methacrylaldehyde co-treated with alpha-pinene co-treated with Ozone] results in increased oxidation of NXPE3 mRNA (PMID 32699268)
- [Air Pollutants results in increased abundance of [Acrolein co-treated with methacrylaldehyde co-treated with alpha-pinene co-treated with Ozone]] which results in increased oxidation of NXPE3 mRNA (PMID 32699268)
- [Acrolein co-treated with methacrylaldehyde co-treated with alpha-pinene co-treated with Ozone] results in increased expression of OCIAD1 mRNA (PMID 32699268)
- [Air Pollutants results in increased abundance of [Acrolein co-treated with methacrylaldehyde co-treated with alpha-pinene co-treated with Ozone]] which results in increased expression of OCIAD1 mRNA (PMID 32699268)
- [Acrolein co-treated with methacrylaldehyde co-treated with alpha-pinene co-treated with Ozone] results in increased expression of OCIAD2 mRNA (PMID 32699268)
- [Air Pollutants results in increased abundance of [Acrolein co-treated with methacrylaldehyde co-treated with alpha-pinene co-treated with Ozone]] which results in increased expression of OCIAD2 mRNA (PMID 32699268)
- [Acrolein co-treated with methacrylaldehyde co-treated with alpha-pinene co-treated with Ozone] results in decreased expression of and results in increased oxidation of ODF2 mRNA (PMID 32699268)
- [Acrolein co-treated with methacrylaldehyde co-treated with Ozone] results in decreased expression of ODF2 mRNA (PMID 32845096)
- [Air Pollutants results in increased abundance of [Acrolein co-treated with methacrylaldehyde co-treated with alpha-pinene co-treated with Ozone]] which results in decreased expression of and results in increased oxidation of ODF2 mRNA (PMID 32699268)
- [Acrolein co-treated with methacrylaldehyde co-treated with alpha-pinene co-treated with Ozone] results in increased oxidation of ODR4 mRNA (PMID 32699268)
- [Air Pollutants results in increased abundance of [Acrolein co-treated with methacrylaldehyde co-treated with alpha-pinene co-treated with Ozone]] which results in increased oxidation of ODR4 mRNA (PMID 32699268)
- [Acrolein co-treated with methacrylaldehyde co-treated with alpha-pinene co-treated with Ozone] results in decreased expression of OGFR mRNA (PMID 32699268)
- [Air Pollutants results in increased abundance of [Acrolein co-treated with methacrylaldehyde co-treated with alpha-pinene co-treated with Ozone]] which results in decreased expression of OGFR mRNA (PMID 32699268)
- [Acrolein co-treated with methacrylaldehyde co-treated with alpha-pinene co-treated with Ozone] results in decreased expression of OGFRL1 mRNA (PMID 32699268)
- [Air Pollutants results in increased abundance of [Acrolein co-treated with methacrylaldehyde co-treated with alpha-pinene co-treated with Ozone]] which results in decreased expression of OGFRL1 mRNA (PMID 32699268)
- [Acrolein co-treated with methacrylaldehyde co-treated with alpha-pinene co-treated with Ozone] results in increased expression of OGG1 mRNA (PMID 32699268)
- [Air Pollutants results in increased abundance of [Acrolein co-treated with methacrylaldehyde co-treated with alpha-pinene co-treated with Ozone]] which results in increased expression of OGG1 mRNA (PMID 32699268)
- [Acrolein co-treated with methacrylaldehyde co-treated with alpha-pinene co-treated with Ozone] results in decreased expression of and results in increased oxidation of OPA1 mRNA (PMID 32699268)
- [Air Pollutants results in increased abundance of [Acrolein co-treated with methacrylaldehyde co-treated with alpha-pinene co-treated with Ozone]] which results in decreased expression of and results in increased oxidation of OPA1 mRNA (PMID 32699268)
- [Acrolein co-treated with methacrylaldehyde co-treated with alpha-pinene co-treated with Ozone] results in increased oxidation of OS9 mRNA (PMID 32699268)
- [Acrolein co-treated with methacrylaldehyde co-treated with Ozone] results in increased oxidation of OS9 mRNA (PMID 32845096)
- [Air Pollutants results in increased abundance of [Acrolein co-treated with methacrylaldehyde co-treated with alpha-pinene co-treated with Ozone]] which results in increased oxidation of OS9 mRNA (PMID 32699268)
- [Acrolein co-treated with methacrylaldehyde co-treated with alpha-pinene co-treated with Ozone] results in decreased expression of OSBPL2 mRNA (PMID 32699268)
- [Air Pollutants results in increased abundance of [Acrolein co-treated with methacrylaldehyde co-treated with alpha-pinene co-treated with Ozone]] which results in decreased expression of OSBPL2 mRNA (PMID 32699268)
- [Acrolein co-treated with methacrylaldehyde co-treated with alpha-pinene co-treated with Ozone] results in increased expression of OSBPL3 mRNA (PMID 32699268)
- [Acrolein co-treated with methacrylaldehyde co-treated with Ozone] results in increased expression of OSBPL3 mRNA (PMID 32845096)
- [Air Pollutants results in increased abundance of [Acrolein co-treated with methacrylaldehyde co-treated with alpha-pinene co-treated with Ozone]] which results in increased expression of OSBPL3 mRNA (PMID 32699268)
- [Acrolein co-treated with methacrylaldehyde co-treated with alpha-pinene co-treated with Ozone] results in increased oxidation of OSBPL5 mRNA (PMID 32699268)
- [Acrolein co-treated with methacrylaldehyde co-treated with Ozone] results in increased oxidation of OSBPL5 mRNA (PMID 32845096)
- [Air Pollutants results in increased abundance of [Acrolein co-treated with methacrylaldehyde co-treated with alpha-pinene co-treated with Ozone]] which results in increased oxidation of OSBPL5 mRNA (PMID 32699268)
- [Acrolein co-treated with methacrylaldehyde co-treated with alpha-pinene co-treated with Ozone] results in increased oxidation of OSBPL8 mRNA (PMID 32699268)
- [Acrolein co-treated with methacrylaldehyde co-treated with Ozone] results in increased oxidation of OSBPL8 mRNA (PMID 32845096)
- [Air Pollutants results in increased abundance of [Acrolein co-treated with methacrylaldehyde co-treated with alpha-pinene co-treated with Ozone]] which results in increased oxidation of OSBPL8 mRNA (PMID 32699268)
- [Acrolein co-treated with methacrylaldehyde co-treated with alpha-pinene co-treated with Ozone] results in increased expression of OSBPL9 mRNA (PMID 32699268)
- [Acrolein co-treated with methacrylaldehyde co-treated with Ozone] results in decreased expression of OSBPL9 mRNA (PMID 32845096)
- [Air Pollutants results in increased abundance of [Acrolein co-treated with methacrylaldehyde co-treated with alpha-pinene co-treated with Ozone]] which results in increased expression of OSBPL9 mRNA (PMID 32699268)
- [Acrolein co-treated with methacrylaldehyde co-treated with alpha-pinene co-treated with Ozone] results in decreased expression of OSGIN2 mRNA (PMID 32699268)
- [Air Pollutants results in increased abundance of [Acrolein co-treated with methacrylaldehyde co-treated with alpha-pinene co-treated with Ozone]] which results in decreased expression of OSGIN2 mRNA (PMID 32699268)
- [Acrolein co-treated with methacrylaldehyde co-treated with alpha-pinene co-treated with Ozone] results in decreased expression of OTUD3 mRNA (PMID 32699268)
- [Air Pollutants results in increased abundance of [Acrolein co-treated with methacrylaldehyde co-treated with alpha-pinene co-treated with Ozone]] which results in decreased expression of OTUD3 mRNA (PMID 32699268)
- [Acrolein co-treated with methacrylaldehyde co-treated with alpha-pinene co-treated with Ozone] results in increased oxidation of OXA1L mRNA (PMID 32699268)
- [Air Pollutants results in increased abundance of [Acrolein co-treated with methacrylaldehyde co-treated with alpha-pinene co-treated with Ozone]] which results in increased oxidation of OXA1L mRNA (PMID 32699268)
- [Acrolein co-treated with methacrylaldehyde co-treated with alpha-pinene co-treated with Ozone] results in increased oxidation of OXCT1 mRNA (PMID 32699268)
- [Air Pollutants results in increased abundance of [Acrolein co-treated with methacrylaldehyde co-treated with alpha-pinene co-treated with Ozone]] which results in increased oxidation of OXCT1 mRNA (PMID 32699268)
- [Acrolein co-treated with methacrylaldehyde co-treated with alpha-pinene co-treated with Ozone] results in increased oxidation of PABPC1 mRNA (PMID 32699268)
- [Acrolein co-treated with methacrylaldehyde co-treated with Ozone] results in increased oxidation of PABPC1 mRNA (PMID 32845096)
- [Air Pollutants results in increased abundance of [Acrolein co-treated with methacrylaldehyde co-treated with alpha-pinene co-treated with Ozone]] which results in increased oxidation of PABPC1 mRNA (PMID 32699268)
- [Acrolein co-treated with methacrylaldehyde co-treated with alpha-pinene co-treated with Ozone] results in increased expression of and results in increased oxidation of PACSIN2 mRNA (PMID 32699268)
- [Air Pollutants results in increased abundance of [Acrolein co-treated with methacrylaldehyde co-treated with alpha-pinene co-treated with Ozone]] which results in increased expression of and results in increased oxidation of PACSIN2 mRNA (PMID 32699268)
- [Acrolein co-treated with methacrylaldehyde co-treated with alpha-pinene co-treated with Ozone] results in increased oxidation of PAFAH1B2 mRNA (PMID 32699268)
- [Air Pollutants results in increased abundance of [Acrolein co-treated with methacrylaldehyde co-treated with alpha-pinene co-treated with Ozone]] which results in increased oxidation of PAFAH1B2 mRNA (PMID 32699268)
- [Acrolein co-treated with methacrylaldehyde co-treated with alpha-pinene co-treated with Ozone] results in increased oxidation of PAICS mRNA (PMID 32699268)
- [Acrolein co-treated with methacrylaldehyde co-treated with Ozone] results in increased oxidation of PAICS mRNA (PMID 32845096)
- [Air Pollutants results in increased abundance of [Acrolein co-treated with methacrylaldehyde co-treated with alpha-pinene co-treated with Ozone]] which results in increased oxidation of PAICS mRNA (PMID 32699268)
- [Acrolein co-treated with methacrylaldehyde co-treated with alpha-pinene co-treated with Ozone] results in increased oxidation of PAK4 mRNA (PMID 32699268)
- [Air Pollutants results in increased abundance of [Acrolein co-treated with methacrylaldehyde co-treated with alpha-pinene co-treated with Ozone]] which results in increased oxidation of PAK4 mRNA (PMID 32699268)
- [Acrolein co-treated with methacrylaldehyde co-treated with alpha-pinene co-treated with Ozone] results in decreased expression of PALM2AKAP2 mRNA (PMID 32699268)
- [Air Pollutants results in increased abundance of [Acrolein co-treated with methacrylaldehyde co-treated with alpha-pinene co-treated with Ozone]] which results in decreased expression of PALM2AKAP2 mRNA (PMID 32699268)
- [Acrolein co-treated with methacrylaldehyde co-treated with alpha-pinene co-treated with Ozone] results in increased oxidation of PAM mRNA (PMID 32699268)
- [Air Pollutants results in increased abundance of [Acrolein co-treated with methacrylaldehyde co-treated with alpha-pinene co-treated with Ozone]] which results in increased oxidation of PAM mRNA (PMID 32699268)
- [Acrolein co-treated with methacrylaldehyde co-treated with alpha-pinene co-treated with Ozone] results in increased expression of PAN2 mRNA (PMID 32699268)
- [Acrolein co-treated with methacrylaldehyde co-treated with Ozone] results in decreased expression of PAN2 mRNA (PMID 32845096)
- [Air Pollutants results in increased abundance of [Acrolein co-treated with methacrylaldehyde co-treated with alpha-pinene co-treated with Ozone]] which results in increased expression of PAN2 mRNA (PMID 32699268)
- [Acrolein co-treated with methacrylaldehyde co-treated with alpha-pinene co-treated with Ozone] results in decreased expression of PANK3 mRNA (PMID 32699268)
- [Air Pollutants results in increased abundance of [Acrolein co-treated with methacrylaldehyde co-treated with alpha-pinene co-treated with Ozone]] which results in decreased expression of PANK3 mRNA (PMID 32699268)
- [Acrolein co-treated with methacrylaldehyde co-treated with alpha-pinene co-treated with Ozone] results in increased oxidation of PAPOLA mRNA (PMID 32699268)
- [Acrolein co-treated with methacrylaldehyde co-treated with Ozone] results in increased oxidation of PAPOLA mRNA (PMID 32845096)
- [Air Pollutants results in increased abundance of [Acrolein co-treated with methacrylaldehyde co-treated with alpha-pinene co-treated with Ozone]] which results in increased oxidation of PAPOLA mRNA (PMID 32699268)
- [Acrolein co-treated with methacrylaldehyde co-treated with alpha-pinene co-treated with Ozone] results in increased oxidation of PAPSS1 mRNA (PMID 32699268)
- [Air Pollutants results in increased abundance of [Acrolein co-treated with methacrylaldehyde co-treated with alpha-pinene co-treated with Ozone]] which results in increased oxidation of PAPSS1 mRNA (PMID 32699268)
- [Acrolein co-treated with methacrylaldehyde co-treated with alpha-pinene co-treated with Ozone] results in decreased expression of PARD6B mRNA (PMID 32699268)
- [Air Pollutants results in increased abundance of [Acrolein co-treated with methacrylaldehyde co-treated with alpha-pinene co-treated with Ozone]] which results in decreased expression of PARD6B mRNA (PMID 32699268)
- [Acrolein co-treated with methacrylaldehyde co-treated with alpha-pinene co-treated with Ozone] results in increased oxidation of PARP1 mRNA (PMID 32699268)
- [Air Pollutants results in increased abundance of [Acrolein co-treated with methacrylaldehyde co-treated with alpha-pinene co-treated with Ozone]] which results in increased oxidation of PARP1 mRNA (PMID 32699268)
- [Acrolein co-treated with methacrylaldehyde co-treated with Ozone] results in decreased expression of PARP11 mRNA (PMID 32845096)
- [Acrolein co-treated with methacrylaldehyde co-treated with alpha-pinene co-treated with Ozone] results in decreased expression of PARP6 mRNA (PMID 32699268)
- [Air Pollutants results in increased abundance of [Acrolein co-treated with methacrylaldehyde co-treated with alpha-pinene co-treated with Ozone]] which results in decreased expression of PARP6 mRNA (PMID 32699268)
- [Acrolein co-treated with methacrylaldehyde co-treated with alpha-pinene co-treated with Ozone] results in increased oxidation of PATJ mRNA (PMID 32699268)
- [Air Pollutants results in increased abundance of [Acrolein co-treated with methacrylaldehyde co-treated with alpha-pinene co-treated with Ozone]] which results in increased oxidation of PATJ mRNA (PMID 32699268)
- [Acrolein co-treated with methacrylaldehyde co-treated with alpha-pinene co-treated with Ozone] results in increased oxidation of PAWR mRNA (PMID 32699268)
- [Air Pollutants results in increased abundance of [Acrolein co-treated with methacrylaldehyde co-treated with alpha-pinene co-treated with Ozone]] which results in increased oxidation of PAWR mRNA (PMID 32699268)
- [Acrolein co-treated with methacrylaldehyde co-treated with alpha-pinene co-treated with Ozone] results in increased oxidation of PBXIP1 mRNA (PMID 32699268)
- [Air Pollutants results in increased abundance of [Acrolein co-treated with methacrylaldehyde co-treated with alpha-pinene co-treated with Ozone]] which results in increased oxidation of PBXIP1 mRNA (PMID 32699268)
- [Acrolein co-treated with methacrylaldehyde co-treated with alpha-pinene co-treated with Ozone] results in increased expression of PC mRNA (PMID 32699268)
- [Air Pollutants results in increased abundance of [Acrolein co-treated with methacrylaldehyde co-treated with alpha-pinene co-treated with Ozone]] which results in increased expression of PC mRNA (PMID 32699268)
- [Acrolein co-treated with methacrylaldehyde co-treated with alpha-pinene co-treated with Ozone] results in increased expression of PCBP4 mRNA (PMID 32699268)
- [Air Pollutants results in increased abundance of [Acrolein co-treated with methacrylaldehyde co-treated with alpha-pinene co-treated with Ozone]] which results in increased expression of PCBP4 mRNA (PMID 32699268)
- [Acrolein co-treated with methacrylaldehyde co-treated with alpha-pinene co-treated with Ozone] results in increased oxidation of PCCA mRNA (PMID 32699268)
- [Air Pollutants results in increased abundance of [Acrolein co-treated with methacrylaldehyde co-treated with alpha-pinene co-treated with Ozone]] which results in increased oxidation of PCCA mRNA (PMID 32699268)
- [Acrolein co-treated with methacrylaldehyde co-treated with alpha-pinene co-treated with Ozone] results in increased oxidation of PCCB mRNA (PMID 32699268)
- [Air Pollutants results in increased abundance of [Acrolein co-treated with methacrylaldehyde co-treated with alpha-pinene co-treated with Ozone]] which results in increased oxidation of PCCB mRNA (PMID 32699268)
- [Acrolein co-treated with methacrylaldehyde co-treated with alpha-pinene co-treated with Ozone] results in increased expression of PCDH18 mRNA (PMID 32699268)
- [Air Pollutants results in increased abundance of [Acrolein co-treated with methacrylaldehyde co-treated with alpha-pinene co-treated with Ozone]] which results in increased expression of PCDH18 mRNA (PMID 32699268)
- [Acrolein co-treated with methacrylaldehyde co-treated with alpha-pinene co-treated with Ozone] results in decreased expression of PCF11 mRNA (PMID 32699268)
- [Air Pollutants results in increased abundance of [Acrolein co-treated with methacrylaldehyde co-treated with alpha-pinene co-treated with Ozone]] which results in decreased expression of PCF11 mRNA (PMID 32699268)
- [Acrolein co-treated with methacrylaldehyde co-treated with alpha-pinene co-treated with Ozone] results in increased oxidation of PCNT mRNA (PMID 32699268)
- [Air Pollutants results in increased abundance of [Acrolein co-treated with methacrylaldehyde co-treated with alpha-pinene co-treated with Ozone]] which results in increased oxidation of PCNT mRNA (PMID 32699268)
- [Acrolein co-treated with methacrylaldehyde co-treated with alpha-pinene co-treated with Ozone] results in increased oxidation of PCYOX1L mRNA (PMID 32699268)
